Proline metabolism

Organism: Neospora caninum Liverpool
Source: Library of Apicomplexan Metabolic Pathways (LAMP)

Enzymes:
- Proline hydroxylase; EC Number: 1.14.11.2; Gene id: NCLIV_004830
- Proline hydroxylase; EC Number: 1.14.11.2; Gene id: NCLIV_042790
- Pyrroline-5-carboxylate reductase; EC Number: 1.5.1.2; Gene id: NCLIV_035400
- Pyrroline-5-carboxylate reductase; EC Number: 1.5.1.2; Gene id: NCLIV_050390
- proline dehydrogenase; EC Number: 1.5.99.8; Gene id: NCLIV_022590
- Ornithine aminotransferase; EC Number: 2.6.1.13; Gene id: NCLIV_037280
- Pro-tRNA ligase; EC Number: 6.1.1.15; Gene id: NCLIV_060760

Proline is a non essential amino acid which is de novo synthesised from glutamate (glutamate metabolism pathway) in Neospora caninum and Toxoplasma gondii. This pathway shows the enzymes which catalyse the conversion of proline into 4-hydroxy-L-proline and ornithine. The absence of the enzyme arginase (converts arginine into ornithine) in T. gondii and N. caninum has led to the shortening of arginine and proline metabolism pathway in MPMP to proline metabolism pathway for T. gondii and N. caninum here. Although the activities of enzymes catalysing conversion of arginine to carbamoyl phosphate and ornithine were experimentally demonstrated in T. gondii [1], the genes for those enzymes were not identified in either T. gondii or N. caninum genomes (refer to methionine metabolism for more details).
List of genes annotated as tRNA-Pro in N. caninum genome

Sources and fates of metabolites:
- substrate Proline, from Glutamate metabolism
- product 4-hydroxy-L-proline, used in ?
- substrate 2-oxoglutarate, from Pyruvate metabolism, Tricarboxylic acid (TCA) cycle
- product Succinate, used in Tricarboxylic acid (TCA) cycle
